2-Oxo-4-phosphonobutanoate (cpd17927) in ModelSEED biochemistry

formula C4H5O6P, charge -2; SMILES O=C([O-])C(=O)CCP(=O)([O-])O; InChIKey JDJXYEAWFIGKSA-UHFFFAOYSA-L

Synonyms: 2-Oxo-4-phosphonobutanoic acid; 2-oxo-4-phosphonobutyrate

KEGG C17941; MetaCyc CPD-15965

Formed in:
- FR 900098 => 2-Oxo-4-phosphonobutanoate (rxn15837)
- H+ + Acceptor + 3-phosphonomethylmalate <=> CO2 + 2-Oxo-4-phosphonobutanoate + Donor-H2 (rxn42958)
Consumed in:
- 2-Oxo-4-phosphonobutanoate => 3-Phosphonopyruvate (rxn15836)
- H+ + 2-Oxo-4-phosphonobutanoate + Aminated-Amine-Donors <=> 2-amino-4-phosphonobutanoate + Deaminated-Amine-Donors (rxn44783)